Reaction: H2O + Luteolin 7-O-beta-D-glucoside <-> beta-D-Glucose + Luteolin (SABIO-RK)

Homo sapiens: beta-glucosidase (EC 3.2.1.21), GBA3 (Q9H227). Source: Functional expression of human liver cytosolic b-glucosidase in Pichia pastoris (PMID 11784319).
  - Luteolin 7-O-beta-D-glucoside + H2O => beta-D-Glucose + Luteolin; tissue liver; rate law Michaelis-Menten; recombinant; pH 6.5, 37 °C; kcat 3.05 ± 0.07 s^-1, Km(Luteolin 7-O-beta-D-glucoside) 0.05 ± 0.0032 M, kcat/Km(Luteolin 7-O-beta-D-glucoside) 6.1e+04 M^-1 s^-1, concentration(Luteolin 7-O-beta-D-glucoside) 0.0005 M, specific enz. activity 4.75e-05 mol s^-1 g^-1
Homo sapiens: beta-glucosidase (EC 3.2.1.21), GBA3 (Q9H227). Source: Substrate (aglycone) specificity of human cytosolic beta-glucosidase (PMID 12667141).
  - Luteolin 7-O-beta-D-glucoside + H2O => beta-D-Glucose + Luteolin
  - H2O + Luteolin 7-O-beta-D-glucoside => Luteolin + beta-D-Glucose
  - H2O + Luteolin 7-O-beta-D-glucoside => beta-D-Glucose + Luteolin
  values for mutant V168Y, pH 6.5, 37.0 °C: Km(Luteolin 7-O-beta-D-glucoside) 0.000108 M, kcat(Luteolin 7-O-beta-D-glucoside) 0.31 s^-1, kcat/Km(Luteolin 7-O-beta-D-glucoside) 2900 M^-1 s^-1
  values for mutant Y308F, pH 6.5, 37.0 °C: Km(Luteolin 7-O-beta-D-glucoside) 6.31e-05 M, kcat(Luteolin 7-O-beta-D-glucoside) 0.84 s^-1, kcat/Km(Luteolin 7-O-beta-D-glucoside) 1.3e+04 M^-1 s^-1